Fmc1 mouse PMID:38693257
GO-CAM causal activity model. Organism: Mus musculus.
Gene products: Fmc1

Activities:
1. activity of Fmc1 [mutant phenotype: PMID 38693257]
   occurs in: substantia nigra [PMID 38693257]
   is causally upstream of or within dopaminergic neuron differentiation [mutant phenotype: PMID 38693257]
2. activity of Fmc1 [direct assay: PMID 38693257]
   is causally upstream of or within apoptotic mitochondrial changes [direct assay: PMID 38693257]
3. activity of Fmc1 [direct assay: PMID 38693257]
   is causally upstream of or within mitochondrion organization [direct assay: PMID 38693257]
4. activity of Fmc1 [mutant phenotype: PMID 38693257]
   is causally upstream of or within response to toxic substance [mutant phenotype: PMID 38693257]
5. activity of Fmc1 [mutant phenotype: PMID 38693257]
   is causally upstream of or within motor behavior [mutant phenotype: PMID 38693257]
Other statements:
- Fmc1
- apoptotic mitochondrial changes
- mitochondrion organization
- molecular_function